The Firmicute phage φU53 Holin (φU53 Holin) Family (TC 1.E.13)

Transporter Classification Database family. Class 1: Channels/Pores; subclass 1.E: Holins. 4 transport systems.

1.E.13.1.1  Holin of 117 aas and 3 TMSs.
  Example: Holin of Lactococcus lactis phage P008 [Firmicute phage]
  Protein: Q09YE8 - Putative holin - Lactococcus phage P008 - 3 TMS

1.E.13.1.2  Holin (Chandry et al. 1997).
  Example: Holin of Lactococcus phage SK1 [Firmicutes]
  Protein: O21887 - Holin - Lactococcus phage sk1 - 3 TMS

1.E.13.1.3  Phage holin
  Example: Holin of Lactococcus garvieae [Firmicutes]
  Protein: I8HVR5 - Phage holin - Lactococcus garvieae IPLA 31405 - 3 TMS

1.E.13.2.1  Uncharaacterized protein of 187 aas and 3 TMSs.
  Example: UP of Toxocara canis (dog roundworm)
  Protein: KHN75424.1 - hypothetical protein Tcan_13891 - Toxocara canis - 3 TMS